Reaction: NADPH + L-Arabinose <-> NADP+ + L-Arabitol (SABIO-RK)

Cryptococcus flavus: aldehyde reductase (EC 1.1.1.21).
  - NADPH + L-Arabinose => NADP+ + L-Arabitol; rate law Michaelis-Menten; recombinant; pH 7, 25 °C; Km(L-Arabinose) 4.2e-06 M, kcat/Km(L-Arabinose) 3e+06 M^-1 s^-1, concentration(NADPH) 0.00022 M, kcat 12.5 s^-1